# 2-aminoadipate transaminase
EC 2.6.1.39
Class: Transferases > Transferring nitrogenous groups > Transaminases
Systematic name: L-2-aminoadipate:2-oxoglutarate aminotransferase
Also called: alpha-aminoadipate aminotransferase; 2-aminoadipate aminotransferase; 2-aminoadipic aminotransferase; glutamic-ketoadipic transaminase; glutamate-alpha-ketoadipate transaminase

## Reaction
  L-2-aminoadipate + 2-oxoglutarate = 2-oxoadipate + L-glutamate

## Reactions in KEGG
  L-2-Aminoadipate + 2-Oxoglutarate <=> 2-Oxoadipate + L-Glutamate (R01939)

## Substrates
  L-2-aminoadipate; 2-oxoglutarate

## Products
  2-oxoadipate; L-glutamate

## Pathways
  Lysine biosynthesis (map00300)
  Lysine degradation (map00310)
  Metabolic pathways (map01100)
  Biosynthesis of secondary metabolites (map01110)
  Microbial metabolism in diverse environments (map01120)

## Comment
  A pyridoxal-phosphate protein.

## Orthologs
  aromatic amino acid aminotransferase I / 2-aminoadipate transaminase (ARO8, K00838): budding yeast ARO8
  kynurenine/2-aminoadipate aminotransferase (AADAT, KAT2, K00825): human AADAT
  2-aminoadipate transaminase (K26062)

## History
  EC 2.6.1.39 created 1972

## References
  Matsuda M and Ogur M. Separation and specificity of the yeast glutamate-alpha-ketoadipate transaminase. J Biol Chem 244:3352-8 (1969) PMID:5792664
